One subsystem of hp26695 (BioModels MODEL2404260001), a genome-scale metabolic model of an unnamed organism: 1 reaction and 4 genes.
The model assigns no subsystems; reactions are grouped by the KEGG pathway of their KEGG reaction, so a group may be only a fragment of its pathway.

- Bicarbonate + Acetyl-CoA + ATP C10H12N5O13P3 -> Malonyl CoA + ADP C10H12N5O10P2 + H+ + Phosphate in the cytosol. Acetyl-CoA carboxylase (EC 6.4.1.2), encoded by accA [HP0557] and accD [HP0950] and HP0371 and HP0370. KEGG R00742.

Genes: accA, accD, HP0371, HP0370

Subsystem: Aflatoxin biosynthesis